Compound: (9S,13S,15Z)-12-Oxo-10,11-dihydrophyto-15-enoate
KEGG compound C04780
Also called: 8-[(1S,2S)-3-Oxo-2-{(Z)-pent-2-enyl}cyclopentyl]octanoate; OPC-8:0; 8-[(1S,2S)-3-Oxo-2-[(Z)-pent-2-enyl]cyclopentyl]octanoic acid; (9S,13S)-10,11-Dihydro-12-oxo-15-phytoenoate

Properties:
  Formula: C18H30O3
  Exact mass: 294.2195
  Mol weight: 294.43

Reactions:
  (9S,13S,15Z)-12-Oxo-10,11-dihydrophyto-15-enoate + NADP+ <=> (9S,13S,15Z)-12-Oxophyto-10,15-dienoate + NADPH + H+ (R03401, EC 1.3.1.42)
  ATP + (9S,13S,15Z)-12-Oxo-10,11-dihydrophyto-15-enoate + CoA <=> AMP + Diphosphate + OPC8-CoA (R07887, EC 6.2.1.-)

Pathways:
  alpha-Linolenic acid metabolism (map00592)
  Biosynthesis of plant hormones (map01070)
  Metabolic pathways (map01100)
  Biosynthesis of secondary metabolites (map01110)

Modules:
  Jasmonic acid biosynthesis (M00113)

Classification:
  Lipids > FA  Fatty acyls > FA02 Octadecanoids > FA0201 12-oxophytodienoic acid metabolites

Cross-references:
  PubChem: 7344
  ChEBI: 137132
  LIPIDMAPS: LMFA02010007
  KNApSAcK: C00000366
  J-GLOBAL: J1.078.810B
